Organism: Cochliobolus heterostrophus (strain C4 / ATCC 48331 / race T) (Southern corn leaf blight fungus) (Bipolaris maydis)

Member: Decarboxylase DEC1, gene DEC1, UniProt Q8NJQ3, EC 4.1.1.-
  Function: Decarboxylase; part of the Tox1B locus, one of the 2 loci that mediate the biosynthesis of T-toxin, a family of linear polyketides 37 to 45 carbons in length, of which the major component is 41 carbons, and which leads to high virulence to maize (PubMed:20192833, PubMed:8953776). One of the PKSs (PKS1 or PKS2) could synthesize a precursor, used subsequently by the other PKS as starter unit, to add additional carbons (PubMed:16529376). Variability in the length of the final carbon backbone C35-47 could be achieved by varying the number of condensation cycles, or use of different starter or extender units or might be due to decarboxylation of the penultimate product, catalyzed by DEC1 (PubMed:12236595). Additional proteins are required for the biosynthesis of T-toxin, including oxidoreductases RED1, RED2, RED3, LAM1 and OXI1, as well as esterase TOX9 (PubMed:20192833).
  Evidence for the pathway: experimental (PMID:12236595)
Member: 3-hydroxyacyl-CoA dehydrogenase-like protein LAM1, gene LAM1, UniProt N4WEA4, EC 1.1.-.-
  Function: 3-hydroxyacyl-CoA dehydrogenase-like protein; part of the Tox1A locus, one of the 2 loci that mediate the biosynthesis of T-toxin, a family of linear polyketides 37 to 45 carbons in length, of which the major component is 41 carbons, and which leads to high virulence to maize (PubMed:20192833, PubMed:8953776). One of the PKSs (PKS1 or PKS2) could synthesize a precursor, used subsequently by the other PKS as starter unit, to add additional carbons (PubMed:16529376). Variability in the length of the final carbon backbone C35-47 could be achieved by varying the number of condensation cycles, or use of different starter or extender units or might be due to decarboxylation of the penultimate product, catalyzed by DEC1 (PubMed:12236595). Additional proteins are required for the biosynthesis of T-toxin, including oxidoreductases RED1, RED2, RED3, LAM1 and OXI1, as well as esterase TOX9 (PubMed:20192833).
  Evidence for the pathway: experimental (PMID:20192833)
Member: Dehydrogenase OXI1, gene OXI1, UniProt N4WE73, EC 1.1.1.1
  a primary alcohol + NAD(+) = an aldehyde + NADH + H(+) [RHEA:10736]
  a secondary alcohol + NAD(+) = a ketone + NADH + H(+) [RHEA:10740]
  Evidence for the pathway: experimental (PMID:20192833)
Member: Reducing polyketide synthase PKS1, gene PKS1, UniProt N4WHE3, EC 2.3.1.-
  Function: Reducing polyketide synthase (PKS); part of the Tox1A locus, one of the 2 loci that mediate the biosynthesis of T-toxin, a family of linear polyketides 37 to 45 carbons in length, of which the major component is 41 carbons, and which leads to high virulence to maize (PubMed:20192833, PubMed:8953776). One of the PKSs (PKS1 or PKS2) could synthesize a precursor, used subsequently by the other PKS as starter unit, to add additional carbons (PubMed:16529376). Variability in the length of the final carbon backbone C35-47 could be achieved by varying the number of condensation cycles, or use of different starter or extender units or might be due to decarboxylation of the penultimate product, catalyzed by DEC1 (PubMed:12236595). Additional proteins are required for the biosynthesis of T-toxin, including oxidoreductases RED1, RED2, RED3, LAM1 and OXI1, as well as esterase TOX9 (PubMed:20192833).
  Evidence for the pathway: experimental (PMID:8953776)
Member: Reducing polyketide synthase PKS2, gene PKS2, UniProt N4WHA7, EC 2.3.1.-
  Function: Reducing polyketide synthase (PKS); part of the Tox1A locus, one of the 2 loci that mediate the biosynthesis of T-toxin, a family of linear polyketides 37 to 45 carbons in length, of which the major component is 41 carbons, and which leads to high virulence to maize (PubMed:20192833, PubMed:8953776). One of the PKSs (PKS1 or PKS2) could synthesize a precursor, used subsequently by the other PKS as starter unit, to add additional carbons (PubMed:16529376). Variability in the length of the final carbon backbone C35-47 could be achieved by varying the number of condensation cycles, or use of different starter or extender units or might be due to decarboxylation of the penultimate product, catalyzed by DEC1 (PubMed:12236595). Additional proteins are required for the biosynthesis of T-toxin, including oxidoreductases RED1, RED2, RED3, LAM1 and OXI1, as well as esterase TOX9 (PubMed:20192833).
  Evidence for the pathway: experimental (PMID:16529376)
Member: NADP-dependent oxidoreductase RED1, gene RED1, UniProt N4WR35, EC 1.-.-.-
  Function: NADP-dependent oxidoreductase; part of the Tox1B locus, one of the 2 loci that mediate the biosynthesis of T-toxin, a family of linear polyketides 37 to 45 carbons in length, of which the major component is 41 carbons, and which leads to high virulence to maize (PubMed:20192833, PubMed:8953776). One of the PKSs (PKS1 or PKS2) could synthesize a precursor, used subsequently by the other PKS as starter unit, to add additional carbons (PubMed:16529376). Variability in the length of the final carbon backbone C35-47 could be achieved by varying the number of condensation cycles, or use of different starter or extender units or might be due to decarboxylation of the penultimate product, catalyzed by DEC1 (PubMed:12236595). Additional proteins are required for the biosynthesis of T-toxin, including oxidoreductases RED1, RED2, RED3, LAM1 and OXI1, as well as esterase TOX9 (PubMed:20192833).
  Evidence for the pathway: experimental (PMID:20192833)
Member: Dehydrogenase RED2, gene RED2, UniProt N4WE43, EC 1.1.1.1
  a primary alcohol + NAD(+) = an aldehyde + NADH + H(+) [RHEA:10736]
  a secondary alcohol + NAD(+) = a ketone + NADH + H(+) [RHEA:10740]
  Location: Membrane; Multi-pass membrane protein
  Function: Dehydrogenase; part of the Tox1B locus, one of the 2 loci that mediate the biosynthesis of T-toxin, a family of linear polyketides 37 to 45 carbons in length, of which the major component is 41 carbons, and which leads to high virulence to maize (PubMed:20192833, PubMed:8953776). One of the PKSs (PKS1 or PKS2) could synthesize a precursor, used subsequently by the other PKS as starter unit, to add additional carbons (PubMed:16529376). Variability in the length of the final carbon backbone C35-47 could be achieved by varying the number of condensation cycles, or use of different starter or extender units or might be due to decarboxylation of the penultimate product, catalyzed by DEC1 (PubMed:12236595). Additional proteins are required for the biosynthesis of T-toxin, including oxidoreductases RED1, RED2, RED3, LAM1 and OXI1, as well as esterase TOX9 (PubMed:20192833).
  Evidence for the pathway: experimental (PMID:20192833)
Member: Dehydrogenase RED3, gene RED3, UniProt N4WW42, EC 1.1.1.1
  a primary alcohol + NAD(+) = an aldehyde + NADH + H(+) [RHEA:10736]
  a secondary alcohol + NAD(+) = a ketone + NADH + H(+) [RHEA:10740]
  Evidence for the pathway: experimental (PMID:20192833)
Member: Probable esterase TOX9, gene TOX9, UniProt N4WQZ8, EC 3.1.2.-
  Function: Probable esterase; part of the Tox1A locus, one of the 2 loci that mediate the biosynthesis of T-toxin, a family of linear polyketides 37 to 45 carbons in length, of which the major component is 41 carbons, and which leads to high virulence to maize (PubMed:20192833, PubMed:8953776). One of the PKSs (PKS1 or PKS2) could synthesize a precursor, used subsequently by the other PKS as starter unit, to add additional carbons (PubMed:16529376). Variability in the length of the final carbon backbone C35-47 could be achieved by varying the number of condensation cycles, or use of different starter or extender units or might be due to decarboxylation of the penultimate product, catalyzed by DEC1 (PubMed:12236595). Additional proteins are required for the biosynthesis of T-toxin, including oxidoreductases RED1, RED2, RED3, LAM1 and OXI1, as well as esterase TOX9 (PubMed:20192833).
  Evidence for the pathway: experimental (PMID:20192833)

Pathway: Mycotoxin biosynthesis in Cochliobolus heterostrophus (strain C4 / ATCC 48331 / race T) (Southern corn leaf blight fungus) (Bipolaris maydis).
